a (2-aminoprop-2-enoyl)-[protein] (cpd44672) in ModelSEED biochemistry

formula C3H5NOR, charge 1; SMILES *C(=O)C(C)=[NH2+]

MetaCyc 2-Aminoprop-2-Enoyl-Protein

Formed in:
- a [protein]-ester intermediate <=> H+ + C-terminal-Amino-Acids + a (2-aminoprop-2-enoyl)-[protein] (rxn57161)
Consumed in:
- H2O + a (2-aminoprop-2-enoyl)-[protein] <=> NH3 + a pyruvoyl-[protein] (rxn59042)